COL6A3: pathway-derived functional interactions
Reactome functional interaction network. Organism: Homo sapiens.

- COL6A3 acts on [catalysis, same complex] FYN.
- COL6A3 is acted on by [catalysis, same complex, shared input] PTK2, PTK2B.
- COL6A3 is acted on by [catalysis] CRTAP, P3H1, PPIB.
- COL6A3 is acted on by [expression control] SMAD3.
- COL6A3 is functionally linked, without direction, to [same complex, shared input] ACTB, ACTBL2, ACTG1, ACTN1, ACTN2, ACTN4, CAV1, COL6A1, COL6A2, DMBT1, FLNA, FLNB, ITGA1, ITGA10, ITGA11, ITGA2, ITGA2B, ITGA3, ITGA4, ITGA5, ITGA6, ITGA7, ITGA8, ITGA9, ITGAD, ITGAE, ITGAL, ITGAM, ITGAV, ITGAX, ITGB1, ITGB2, ITGB4, ITGB5, ITGB6, ITGB7, ITGB8, ITGBL1, NCAM1, PDGFA, PDGFB, SERPINH1, VCL.
- COL6A3 is functionally linked, without direction, to [same complex] FN1, LAMA1, LAMA2, LAMA3, LAMA4, LAMA5, LAMB1, LAMB2, LAMB3, LAMB4, LAMC1, LAMC2, LAMC3, NTN4.
- COL6A3 is functionally linked, without direction, to [shared input] LIMS1, PARVA, PARVB.